Best-fitting Independent pathway model, showing one twin in a pair: circles indicate variance components, and rectangles indicate observed variables
The Heritability of the Skin Conductance Orienting Response: A Longitudinal Twin Study. Catherine Tuvblad, et al. Biol Psychol. ;89(1):47-53. PMC3253428, F1

Best-fitting Independent pathway model, showing one twin in a pair: circles indicate variance components, and rectangles indicate observed variables. SCOR= skin conductance orienting response. Standardized variance components: Ac=common additive genetic component; Au= age-specific additive genetic component; Eu= age-specific non-shared environmental component.
